Type: synthetic organic

Targets:
Kv10.1 [KCNH1] (channel blocker; pIC50 8.3; human; PMID 12522086)
Kv10.2 [KCNH5] (channel blocker, pore blocker; pIC50 5.8; human; PMID 9400421, 15102940)

Ligand: LY97241